EC 3.1.1.10: tropinesterase

Reaction catalysed:
- atropine + H2O = tropate + tropine + H(+)
Other names: Atropine acylhydrolase; Atropinesterase
Comments:
- Also acts on cocaine and other tropine esters.
Class: Hydrolases (EC 3.-.-.-) > Acting on ester bonds (EC 3.1.-.-) > Carboxylic ester hydrolases (EC 3.1.1.-)
Rhea reactions: atropine + H2O = tropate + tropine + H(+) (RHEA:23304)
Pathways recorded on its proteins:
- Alkaloid degradation; atropine degradation (1)

Swiss-Prot proteins (1 in 1 organisms):
- Pseudomonas putida (Arthrobacter siderocapsulatus): P07383
